An enzyme

Reaction
(polyphosphate)n + H2O = (polyphosphate)n-1 + phosphate

Reactions in KEGG
Guanosine 3'-diphosphate 5'-triphosphate + H2O <=> Guanosine 3',5'-bis(diphosphate) + Orthophosphate (R03409)
Polyphosphate(n) + H2O <=> Polyphosphate(n-1) + Orthophosphate (R03042)

Substrates
(polyphosphate)n; H2O

Products
(polyphosphate)n-1; phosphate

Pathways
Purine metabolism (map00230)
Metabolic pathways (map01100)

Name of this enzyme: exopolyphosphatase
EC 3.6.1.11
Class: Hydrolases > Acting on acid anhydrides > In phosphorus-containing anhydrides
Systematic name: polyphosphate phosphohydrolase
Also called: metaphosphatase; acid phosphoanhydride phosphohydrolase; Gra-Pase

Orthologs
exopolyphosphatase / guanosine-5'-triphosphate,3'-diphosphate pyrophosphatase (ppx-gppA, K01524): E. coli ppx, gpp
exopolyphosphatase (PRUNE, PPX1, K01514): human PRUNE1; budding yeast PPX1

History
EC 3.6.1.11 created 1965

References
Grossman D and Lang K. Anorganische Poly- und Metaphosphatasen sowie Polyphosphate im tierischen Zellkern. Biochem Z 336:351-370 (1962)
KRISHNAN PS. Apyrase, pyrophosphatase and metaphosphatase of Penicillium chrysogenum. Arch Biochem 37:224-34 (1952) PMID:14953432
Malmgren H. Enzymatic behavior of polymetaphosphate. V. Purification and specificity of the enzyme. Acta Chem Scand 6:16-26 (1952)
